Tetrahydrofolate interconversion in Bacillus subtilis (strain 168)

Class: One-carbon metabolism

Member: Bifunctional protein FolD, gene folD (BSU24310), UniProt P54382, EC 1.5.1.5, 3.5.4.9
  (6R)-5,10-methylene-5,6,7,8-tetrahydrofolate + NADP(+) = (6R)-5,10-methenyltetrahydrofolate + NADPH [RHEA:22812]
  (6R)-5,10-methenyltetrahydrofolate + H2O = (6R)-10-formyltetrahydrofolate + H(+) [RHEA:23700]
  Evidence for the pathway: by sequence model
Member: Serine hydroxymethyltransferase, gene glyA (BSU36900), UniProt P39148, EC 2.1.2.1
  (6R)-5,10-methylene-5,6,7,8-tetrahydrofolate + glycine + H2O = (6S)-5,6,7,8-tetrahydrofolate + L-serine [RHEA:15481]
  Cofactors: pyridoxal 5'-phosphate
  Location: Cytoplasm
  Evidence for the pathway: by sequence model
Member: Bifunctional homocysteine S-methyltransferase/5,10-methylenetetrahydrofolate reductase, gene yitJ (BSU11010), UniProt O06745, EC 2.1.1.10, 1.5.1.20
  S-methyl-L-methionine + L-homocysteine = 2 L-methionine + H(+) [RHEA:26337]
  (6S)-5-methyl-5,6,7,8-tetrahydrofolate + NADP(+) = (6R)-5,10-methylene-5,6,7,8-tetrahydrofolate + NADPH + H(+) [RHEA:19817]
  (6S)-5-methyl-5,6,7,8-tetrahydrofolate + NAD(+) = (6R)-5,10-methylene-5,6,7,8-tetrahydrofolate + NADH + H(+) [RHEA:19821]
  Cofactors: FAD, Zn(2+)
